Transport systems of one family in the Transporter Classification Database (Porters (uniporters, symporters, antiporters)).

Biotin transporter, BioY (Biotin ECF transporter S component) (Hebbeln et al., 2007; Rodionov et al., 2009).
  Example: BioY of Rhizobium etli (Q6GUB0) [Bacteria]
  Substrates: biotin
  Protein: bioY (Q6GUB0) - Biotin transporter BioY - Rhizobium etli (strain ATCC 51251 / DSM 11541 / JCM 21823 / NBRC 15573 / CFN 42) - 5 TMS - Cell outer membrane
  PMIDs: 16099603

The BioY homologue (190 aas; 6TMSs)BacteriaBioY homologue of Rickettsia typhi (Q68X47)
  Substrates: biotin
  Protein: Q68X47 - BioY family protein - Rickettsia typhi - 5 TMS - Cell membrane / Multi-pass membrane protein
  PMIDs: 15317790

Biotin transporter, BioY (Biotin ECF transporter S component) (Hebbeln et al. 2007; Rodionov et al., 2009). The functional unit is a dimer (Kirsch et al., 2012).
  Example: BioY of Rhodobacter capsulatus (D5ARG8) [Bacteria]
  Substrates: biotin
  Protein: bioY (D5ARG8) - Biotin transporter BioY - Rhodobacter capsulatus (strain ATCC BAA-309 / NBRC 16581 / SB1003) - 5 TMS - Cell inner membrane / Multi-pass membrane protein
  PMIDs: 20418398, 17301237

Biotin transporter, BioY of 201 aas and 6 TMSs. Transports biotin with high affinity without other subunits (Finkenwirth et al. 2013).
  Example: BioY of Oceanicola batsensis [Proteobacteria]
  Substrates: biotin
  Protein: A3U2L6 - BioY family protein - Oceanicola batsensis HTCC2597 - 6 TMS

Biotin transporter, BioY of 192 aas and 5 TMSs. Transports biotin without other subunits (Finkenwirth et al. 2013).
  Example: BioY of Rhodopseudomonas palustris [Proteobacteria]
  Substrates: biotin
  Protein: Q21AF4 - BioY protein - Rhodopseudomonas palustris (strain BisB18) - 5 TMS

BioY of 195 aas and 6 TMSs. Transports biotin with high affinity without additional subunits (Finkenwirth et al. 2013).
  Example: BioY of Ruegeria pomeroyi (Silicibacter pomeroyi) [Proteobacteria]
  Substrates: biotin
  Protein: Q5LR30 - BioY family protein - Ruegeria pomeroyi (strain ATCC 700808 / DSM 15171 / DSS-3) - 6 TMS

BioY biotin uptake porter. (note: no AT energizer was found encoded in the genome of C. trachomatis (Fisher et al. 2012).
  Example: BioY of Chlamydia trachomatis [Chlamydiae]
  Substrates: biotin
  Protein: Q3KLZ8 - BioY - Chlamydia trachomatis serovar A (strain HAR-13 / ATCC VR-571B) - 5 TMS

The distant BioY homologue (183 aas; 6 TMSs)BacteriaBioY homologue of Bordetella avium (Q2KUS5)
  Substrates: biotin
  Protein: Q2KUS5 - BioY-family membrane protein - Bordetella avium (strain 197N) - 5 TMS - Cell membrane / Multi-pass membrane protein
  PMIDs: 16885469

Biotin transporter, BioY (Biotin ECF transporter S component) (Hebbeln et al., 2007; Rodionov et al., 2009).
  Example: BioY of Bacillus subtilis (O07620) [Bacteria]
  Substrates: biotin
  Protein: bioY (O07620) - Probable biotin transporter BioY - Bacillus subtilis (strain 168) - 5 TMS - Cell membrane / Multi-pass membrane protein
  PMIDs: 9579061, 9384377, 11717296, 12368242

Folate transporter, FolT (Folate ECF transporter S component) (Rodionov et al., 2009). Regulated by a THF riboswitch (Ames et al. 2010).
  Example: FolT of Clostridium acetobutylicum (Q97GE9) [Firmicutes]
  Substrates: folic acid
  Protein: Q97GE9 - Uncharacterized conserved membrane protein - Clostridium acetobutylicum (strain ATCC 824 / DSM 792 / JCM 1419 / LMG 5710 / VKM B-1787) - 7 TMS

Thiamin transporter, ThiT (Thiamin ECF transporter S component) (Rodionov et al. 2002; Rodionov et al. 2009).
  Example: YuaJ of Bacillus subtilis (O32074) [Bacteria]
  Substrates: thiamine(1+)
  Protein: thiT (O32074) - Thiamine transporter ThiT - Bacillus subtilis (strain 168) - 5 TMS - Cell membrane / Multi-pass membrane protein
  PMIDs: 9384377, 12376536, 16291685

Thiamin transporter, ThiT (Thiamin ECF transporter S component) (Rodionov et al. 2002; Rodionov et al., 2009). High affinity thiamin transporter ThiT (Ka=120 pM). Other substrates include TPP, TMP and pyrithiamin with nM binding constants at 1:1 stoichiometry (protein:ligand). Binding depends on a tryptophan-rich loop between TMSs 5 and 6 (Erkens and Slotboom, 2010). Erkens et al. (2011) presented the crystal structure of the thiamine-specific S-component of the ECF-type ABC transporter, ThiT from Lactococcus lactis at 2.0 Å. Extensive protein-substrate interactions explain its high binding affinity for thiamine (Kd ~ 10-10 M). ThiT has a fold similar to that of the riboflavin-specific S-component RibU, with which it shares only 14% sequence identity. Two alanines in a conserved motif (AxxxA) located on the membrane-embedded surface of the S-components mediate the interaction with the energizing module. A general transport mechanism for ECF transporters has been proposed (Erkens et al., 2011). Substrate binding induces conformational changes in ThiT (Majsnerowska et al. 2013).
  Example: ThiT of Lactococcus lactis (A2RI47) [Firmicutes]
  Substrates: 1-(4-amino-2-methylpyrimidin-5-ylmethyl)-3-(2-hydroxyethyl)-2-methylpyridinium bromide, thiamine(1+) monophosphate, thiamine(1+) diphosphate, thiamine(1+)
  Protein: thiT (A2RI47) - Thiamine transporter ThiT - Lactococcus lactis subsp. cremoris (strain MG1363) - 4 TMS - Membrane / Multi-pass membrane protein
  Structures: 4POP, 4POV, 3rlb, 4mes
  PMIDs: 17307855

Thiamin transporter, ThiT (Thiamin ECF transporter S component) (Rodionov et al. 2002; Rodionov et al. 2009).
  Example: ThiT of Lactobacillus casei (Q037U3) [Firmicutes]
  Substrates: thiamine(1+)
  Protein: thiT (Q037U3) - Thiamine transporter ThiT - Lacticaseibacillus paracasei (strain ATCC 334 / BCRC 17002 / CCUG 31169 / CIP 107868 / KCTC 3260 / NRRL B-441) (Lactobacillus paracasei) - 5 TMS - Cell membrane / Multi-pass membrane protein
  PMIDs: 17030793, 18776013, 18931129

Tryptophan transporter TrpP (YhaG; Tryptophan ECF transporter S component) (Rodionov et al., 2009; Sarsero et al., 2000)
  Example: TrpP of Bacillus subtilis (O07515) [Firmicutes]
  Substrates: tryptophan
  Protein: trpP (O07515) - Probable tryptophan transport protein - Bacillus subtilis (strain 168) - 4 TMS - Cell membrane / Multi-pass membrane protein
  PMIDs: 9579061, 9384377, 19383706, 10735881

Putative dimethylbenzimidazole porter, CblT (dimethylbenzimidazole ECF transporter S component) Rodionov et al., 2009) Regulated by a Vitamin B12 riboswitch (Rodionov et al. 2003).
  Example: CblT of Clostridium botulinum (A5I0E4) [Firmicutes]
  Substrates: dimethylbenzimidazole
  Protein: A5I0E4 - Probable transport protein - clostridium botulinum (strain hall / atcc 3502 / nctc 13319 / type a) - 5 TMS - Cell membrane / Multi-pass membrane protein
  PMIDs: 17519437, 18060065

Putative niacin uptake transporter, NiaX (niacin ECF transporter S component) (Rodionov et al., 2009).
  Example: NiaX of Streptococcus pyogenes (Q99Z31) [Firmicutes]
  Substrates: nicotinic acid
  Protein: Q99Z31 - Putative uncharacterized protein - Streptococcus pyogenes serotype M1 - 5 TMS - Secreted
  PMIDs: 11296296

Putative niacin uptake transporter, NiaX (niacin ECF transporter S component) Rodionov et al., 2009).
  Example: NiaX of Lactococcus lactis subsp. cremoris [Bacteria]
  Substrates: nicotinic acid
  Protein: niaX (A2RKV5) - Niacin transporter NiaX - Lactococcus lactis subsp. cremoris (strain MG1363) - 4 TMS - Cell membrane / Multi-pass membrane protein
  PMIDs: 17307855, 21135102

Putative queuosine precursor uptake transporter, QrtT (queosine ECF transporter S component) (Rodionov et al., 2009) (5 or 6 TM5s).
  Example: QrtT of Lactobacillus sakei (Q38XE8) [Firmicutes]
  Substrates: queuosine residue
  Protein: Q38XE8 - Hypothetical integral membrane protein - Lactobacillus sakei subsp. sakei (strain 23K) - 5 TMS - Secreted
  PMIDs: 16273110

Putative lipoate transporter, LipT (lipoate ECF transporter S component) (Rodionov et al., 2009).
  Example: LipT of Onion yellows phytoplasma (Q6YQR5) [Mollicutes]
  Substrates: (R)-lipoate
  Protein: Q6YQR5 - Putative uncharacterized protein - Onion yellows phytoplasma - 5 TMS - Secreted
  PMIDs: 14661021

Putative queuosine precursor transporter, YpdP (queuosine ECF transporter S component). Regulated by a preQ1 riboswitch (243 aas, 7 TMSs).
  Example: YpdP of Staphylococcus lugdunensis (D3QD12) [Firmicutes]
  Substrates: queuosine residue
  Protein: D3QD12 - Putative preQ0 transporter - Staphylococcus lugdunensis (strain HKU09-01) - 7 TMS
  PMIDs: 20047907

YhhQ transporter (Duf165)
  Example: YhhQ transporter of Bacillus subtilis (P54163) [Bacteria]
  Protein: ypdP (P54163) - Probable queuosine precursor transporter - Bacillus subtilis (strain 168) - 6 TMS - Cell membrane / Multi-pass membrane protein
  PMIDs: 8969496, 9384377

YpdP transporter (Duf165) (229 aas; 7 TMSs)
  Example: YpdP of Bacillus subtilis (G4P330) [Bacteria]
  Protein: G4P330 - YpdP - Bacillus subtilis subsp. subtilis RO-NN-1 - 7 TMS

Duf165 transporter (229 aas; 5 TMSs)
  Example: Transporter of Methanosarcina mazei (Q8PW04) [Archaea]
  Protein: Q8PW04 - Transporter - Methanosarcina mazei (strain ATCC BAA-159 / DSM 3647 / Goe1 / Go1 / JCM 11833 / OCM 88) - 5 TMS
  PMIDs: 12125824

Putative ACR family transporter (DUF165) (261 aas; 6 TMSs)
  Example: ACR family transporter of Stenotrophomonas maltophilia (B2FPS5) [Bacteria]
  Protein: B2FPS5 - Putative ACR family transmembrane transporter protein - Stenotrophomonas maltophilia (strain K279a) - 6 TMS
  PMIDs: 18419807

YhhQ protein (DUF165) (encoded within the purine regulon (PurR) (Ravcheev et al., 2002)) (221 aas; 6 TMSs). It may be a 7-cyano-7-deazaguanine (preQ₀) transporter. PreQ0 is the product of the reaction catalyzed by GTP cyclhydrolase I, important for the synthesis of folic acid, and an intermediate of interest due to its central role in tRNA and DNA modification and secondary metabolism (Zallot et al. 2017).
  Example: YhhQ of E. coli (B3WJF3) [Bacteria]
  Protein: B3WJF3 - Putative membrane protein - Escherichia coli B171 - 6 TMS

Uncharacterized protein; YpdP homologue of 248 aas and 6 TMSs.
  Example: UP of Treponema succinifaciens [Spirochaetes]
  Protein: TRESU_RS04865 (F2NUP8) - Uncharacterized protein - Treponema succinifaciens (strain ATCC 33096 / DSM 2489 / 6091) - 5 TMS

Predicted queuosine precursor transporter, QueT (queuosine ECF transporter S component) (Rodionov et al., 2009) (169 aas; 5 TMss).
  Example: QueT of Lactococcus lactis (A2RM05) [Firmicutes]
  Substrates: queuosine residue
  Protein: queT (A2RM05) - Queuosine precursor transporter QueT - Lactococcus lactis subsp. cremoris (strain MG1363) - 5 TMS - Cell membrane / Multi-pass membrane protein
  PMIDs: 17307855, 21135102

Predicted queuosine precursor transporter, QueT (queuosine ECF transporter S component) (Rodionov et al., 2009) (187 aas; 4 TMSs).
  Example: QueT of Leuconostoc gasicomitatum (D8MFQ0) [Firmicutes]
  Substrates: queuosine residue
  Protein: D8MFQ0 - Substrate-specific component QueT (COG4708) of predicted queuosine-regulated ECF transporter - Leuconostoc gasicomitatum (strain DSM 15947 / CECT 5767 / JCM 12535 / LMG 18811 / TB1-10) - 4 TMS

Uncharacterized protein of 378 aas and 6 TMSs, one in the middle of the N-terminal hydrophilic domain of about 220 aas, and the remaining 5 together in the C-terminal domain. The N-terminal domain is the QueC or ExsB family, where the former is involved in queosine biosynthesis and may be a regulator, while the latter is the trannsmembrane transport protein. This is the only protein in the NCBI protein database with this fusion, so it may be an artifact.
  Example: UP of Candidatus Korarchaeota archaeon (hot springs metagenome)
  Protein: KKK40155 - KKK40155.1 QueT transporter - Lokiarchaeum sp. GC14_75 - 5 TMS

Putative thiazole transporter, ThiW. (thiazole ECF transporter S component) Regulated by a TPP riboswitch (Rodionov et al. 2009).
  Example: ThiW of Streptococcus pneumoniae (Q97RS0) [Firmicutes]
  Substrates: thiazole
  Protein: Q97RS0 - ThiW protein - Streptococcus pneumoniae serotype 4 (strain ATCC BAA-334 / TIGR4) - 5 TMS

The entry described above is The Vitamin Uptake Transporter (VUT) Family (TC 2.A.88).